Iron-sulfur cluster biosynthesis in Escherichia coli (strain K12 / DH10B)

Class: Cofactor biosynthesis

Member: Cysteine desulfurase IscS, gene iscS (ECDH10B_2697), UniProt B1XB05, EC 2.8.1.7
  (sulfur carrier)-H + L-cysteine = (sulfur carrier)-SH + L-alanine [RHEA:43892]
  Cofactors: pyridoxal 5'-phosphate
  Location: Cytoplasm
  Evidence for the pathway: by sequence model
Member: Cysteine desulfuration protein SufE, gene sufE (ECDH10B_1813), UniProt B1XFY7
  Location: Cytoplasm
  Function: Participates in cysteine desulfuration mediated by SufS. Cysteine desulfuration mobilizes sulfur from L-cysteine to yield L-alanine and constitutes an essential step in sulfur metabolism for biosynthesis of a variety of sulfur-containing biomolecules. Functions as a sulfur acceptor for SufS, by mediating the direct transfer of the sulfur atom from the S-sulfanylcysteine of SufS, an intermediate product of cysteine desulfuration process.
  Evidence for the pathway: by sequence model
Member: Cysteine desulfurase, gene sufS (ECDH10B_1814), UniProt B1XFY8, EC 2.8.1.7, 4.4.1.16
  (sulfur carrier)-H + L-cysteine = (sulfur carrier)-SH + L-alanine [RHEA:43892]
  L-selenocysteine + AH2 = hydrogenselenide + L-alanine + A + H(+) [RHEA:11632]
  Cofactors: pyridoxal 5'-phosphate
  Location: Cytoplasm
  Function: Cysteine desulfurases mobilize the sulfur from L-cysteine to yield L-alanine, an essential step in sulfur metabolism for biosynthesis of a variety of sulfur-containing biomolecules. Component of the suf operon, which is activated and required under specific conditions such as oxidative stress and iron limitation. Acts as a potent selenocysteine lyase in vitro, that mobilizes selenium from L-selenocysteine. Selenocysteine lyase activity is however unsure in vivo.
  Evidence for the pathway: by sequence model
